PCDHGA5
Organism: Homo sapiens
Identifier: Q9Y5G8
Protein name: Protocadherin gamma-A5

Regulation collected from pathway and interaction resources:
PCDHGA5 (Protocadherin gamma-A5) acts on PCDHGA5 [CellChatDB; PMID 32694982, 35253643]
PCDHA10 (Protocadherin alpha-10) activates PCDHGA5 [SIGNOR; PMID 16697637]
PCDHA2 (Protocadherin alpha-2) activates PCDHGA5 [SIGNOR; PMID 16697637]
AR (Androgen receptor) regulates transcription of PCDHGA5 [HTRIdb; PMID 20610535]

Intercellular roles and location: adhesion, cell adhesion, cell surface, cell surface ligand, intracellular, plasma membrane, plasma membrane transmembrane, receptor, transmembrane